The Aspartate Amino Transferase (AAT) Family (TC 9.A.70)

Transporter Classification Database family. Class 9: Incompletely Characterized Transport Systems; subclass 9.A: Recognized transporters of unknown biochemical mechanism.

The mitochondrial AAT (GOT2) catalyzes the irreversible transamination of the L-tryptophan metabolite, L-kynurenine, to form kynurenic acid (KA), playing a key role in amino acid metabolism. It is important for metabolite exchange between mitochondria and cytosol and facilitates cellular uptake of long-chain free fatty acids (Zhou et al. 1998). It is regulated by AS160 which generally regulates energy utilization including Glut4 translocation to the plasma membrane (Mikłosz et al. 2016).